Possible Homo sapiens genes, matched automatically to the figure's text: SP1, ACLY, FASN, USF1, LDLR, SCD, PLD2, ARF6, PDK1, TSC2, RHEB
Possible Mus musculus genes, matched automatically to the figure's text: Acc, Spl, Sp1, Acly, Fasn, Usf1, Ldlr, fa, Pld2, Arf6, Pdk1, Tsc2, Rheb

Caption: Crosstalk between CK2 and signaling pathways (A) regulating fatty acid synthesis or (B) controlled by phospholipases. CK2 is an important regulator of lipid homeostasis by stimulating fatty acid and protein synthesis and promoting cell survival. The interrelatedness between CK2 and lipid signaling occurs at multiple levels. The PI3K/AKT signaling pathway promotes lipid synthesis. Active AKT stimulates mTORC1, which, in turn, regulates several intracellular processes including cap-dependent translation, lysosomal biogenesis and lipid homeostasis. CK2 can directly phosphorylate AKT contributing to increase its catalytic activity []. Further details are discussed in the text. DAGK, diacylglycerol kinase; LPPs, lipid phosphate phosphatases; PA, phosphatidic acid; p70S6K, ribosomal protein S6 kinase beta-1; Rheb, Ras homolog enriched in brain; TSC1, tuberous sclerosis 1; TSC2, tuberous sclerosis 2.
Paper: Role of Protein Kinase CK2 in Aberrant Lipid Metabolism in Cancer. Barbara Guerra, et al. Pharmaceuticals (Basel). 2020 Oct;13(10):292. PMC7601870, F2
Pathway figure: Crosstalk between CK2 and signaling pathways (A) regulating fatty acid synthesis or (B) controlled by phospholipases
